Pathway: GMP biosynthesis
Organism: Desulfotalea psychrophila (strain LSv54 / DSM 12343)

Class: Purine metabolism

Sub-pathway: GMP from XMP (L-Gln route)
Step 1 of 1: GMP synthase [glutamine-hydrolyzing], gene guaA (DP0903), UniProt Q6APU2, EC 6.3.5.2
  XMP + L-glutamine + ATP + H2O = GMP + L-glutamate + AMP + diphosphate + 2 H(+) [RHEA:11680]
  Evidence for the pathway: by sequence model
